C6a-C8y:O6a+*-*+C8y:C8y+O6a-C8y+O1a; C6a-C8y:O6a+*-*+C8y:C8y+O6a-C8y+O1a
KEGG reaction class RC02455 (atom-type changes at the reaction centre, the different atoms and the matched atoms)

Substrate-product pairs:
4,5-Dihydroxypyrene / Phenanthrene-4,5-dicarboxylate
4,5-Chrysenedicarboxylate / 4,5-Dihydroxybenzo[a]pyrene

Reactions:
4,5-Dihydroxypyrene + Oxygen <=> Phenanthrene-4,5-dicarboxylate (R09163)
4,5-Dihydroxybenzo[a]pyrene + Oxygen <=> 4,5-Chrysenedicarboxylate (R09206)

Pathways:
Polycyclic aromatic hydrocarbon degradation (rn00624)
Microbial metabolism in diverse environments (rn01120)
